Reaction: 6-Phospho-2-dehydro-3-deoxy-D-gluconate <-> D-Glyceraldehyde 3-phosphate + Pyruvate (SABIO-RK)